Curated chemical-gene interactions, Comparative Toxicogenomics Database
Organism: Bos taurus

Interactions in context:
- the compound results in decreased susceptibility to [ALB protein co-treated with Pertussis Vaccine] (PMID 2884595)

Compound: Cyproheptadine (MeSH D003533)
